a neolactoside nLc4Cer(d18:1(4E)) + UDP-N-acetyl-alpha-D-glucosamine = a neolactoside IV(3)-beta-GlcNAc-nLc4Cer(d18:1(4E)) + UDP + H(+)
Rhea reaction RHEA:23004

Left side:
- a neolactoside nLc4Cer(d18:1(4E)) [β-D-galactosyl-(1→4)-N-acetyl-β-D-glucosaminyl-(1→3)-β-D-galactosyl-(1→4)-β-D-glucosylceramide]: CHEBI:17006; formula C45H79N2O23R, charge 0; SMILES [1*]C(=O)N[C@@H](CO[C@@H]1O[C@H](CO)[C@@H](O[C@@H]2O[C@H](CO)[C@H](O)[C@H](O[C@@H]3O[C@H](CO)[C@@H](O[C@@H]4O[C@H](CO)[C@H](O)[C@H](O)[C@H]4O)[C@H](O)[C@H]3NC(C)=O)[C@H]2O)[C@H](O)[C@H]1O)[C@H](O)/C=C/CCCCCCCCCCCCC
- UDP-N-acetyl-alpha-D-glucosamine [UDP-N-acetyl-α-D-glucosamine(2−)]: CHEBI:57705; formula C17H25N3O17P2, charge -2; SMILES CC(=O)N[C@H]1[C@@H](OP(=O)([O-])OP(=O)([O-])OC[C@H]2O[C@@H](n3ccc(=O)[nH]c3=O)[C@H](O)[C@@H]2O)O[C@H](CO)[C@@H](O)[C@@H]1O
Right side:
- a neolactoside IV(3)-beta-GlcNAc-nLc4Cer(d18:1(4E)) [β-D-GlcpNAc-(1→3)-β-D-Galp-(1→4)-β-D-GlcpNAc-(1→3)-β-D-Galp-(1→4)-β-D-Glcp-(1↔1')-Cer]: CHEBI:142448; formula C53H92N3O28R, charge 0; SMILES *C(=O)N[C@@H](CO[C@@H]1O[C@H](CO)[C@@H](O[C@@H]2O[C@H](CO)[C@H](O)[C@H](O[C@@H]3O[C@H](CO)[C@@H](O[C@@H]4O[C@H](CO)[C@H](O)[C@H](O[C@@H]5O[C@H](CO)[C@@H](O)[C@H](O)[C@H]5NC(C)=O)[C@H]4O)[C@H](O)[C@H]3NC(C)=O)[C@H]2O)[C@H](O)[C@H]1O)[C@H](O)/C=C/CCCCCCCCCCCCC
- UDP [UDP(3−)]: CHEBI:58223; formula C9H11N2O12P2, charge -3; SMILES O=c1ccn([C@@H]2O[C@H](COP(=O)([O-])OP(=O)([O-])[O-])[C@@H](O)[C@H]2O)c(=O)[nH]1
- H(+) [hydron]: CHEBI:15378; formula H, charge 1; SMILES [H+]
Reaction SMILES (left to right): [1*]C(=O)N[C@@H](CO[C@@H]1O[C@H](CO)[C@@H](O[C@@H]2O[C@H](CO)[C@H](O)[C@H](O[C@@H]3O[C@H](CO)[C@@H](O[C@@H]4O[C@H](CO)[C@H](O)[C@H](O)[C@H]4O)[C@H](O)[C@H]3NC(C)=O)[C@H]2O)[C@H](O)[C@H]1O)[C@H](O)/C=C/CCCCCCCCCCCCC.CC(=O)N[C@H]1[C@@H](OP(=O)([O-])OP(=O)([O-])OC[C@H]2O[C@@H](N3C=CC(=O)NC3=O)[C@H](O)[C@@H]2O)O[C@H](CO)[C@@H](O)[C@@H]1O>>*C(=O)N[C@@H](CO[C@@H]1O[C@H](CO)[C@@H](O[C@@H]2O[C@H](CO)[C@H](O)[C@H](O[C@@H]3O[C@H](CO)[C@@H](O[C@@H]4O[C@H](CO)[C@H](O)[C@H](O[C@@H]5O[C@H](CO)[C@@H](O)[C@H](O)[C@H]5NC(C)=O)[C@H]4O)[C@H](O)[C@H]3NC(C)=O)[C@H]2O)[C@H](O)[C@H]1O)[C@H](O)/C=C/CCCCCCCCCCCCC.O=C1C=CN([C@@H]2O[C@H](COP(=O)([O-])OP(=O)([O-])[O-])[C@@H](O)[C@H]2O)C(=O)N1.[H+]
Status: approved, chemically balanced.
Cross-references: MetaCyc 2.4.1.163-RXN; KEGG R04659
Specific form of: a neolactoside nLc4Cer + UDP-N-acetyl-alpha-D-glucosamine = a neolactoside IV(3)-beta-GlcNAc-nLc4Cer + UDP + H(+) (RHEA:58464)

Enzymes curated in Swiss-Prot (9 proteins, 7 organisms):
- Homo sapiens (Human): B3GNT5, Lactosylceramide 1,3-N-acetyl-beta-D-glucosaminyltransferase (Q9BYG0; physiological direction left-to-right; experimental; PMID:11283017)
- Mus musculus (Mouse): B3gnt5, Lactosylceramide 1,3-N-acetyl-beta-D-glucosaminyltransferase (Q8BGY6; physiological direction left-to-right; experimental; PMID:11384981)
- Danio rerio (Zebrafish) (Brachydanio rerio): b3gnt5b, Lactosylceramide 1,3-N-acetyl-beta-D-glucosaminyltransferase B (Q5XJP0; physiological direction left-to-right; by similarity); b3gnt5a, Lactosylceramide 1,3-N-acetyl-beta-D-glucosaminyltransferase A (Q7T3S5; physiological direction left-to-right; by similarity)
- Rattus norvegicus (Rat): B3gnt5, Lactosylceramide 1,3-N-acetyl-beta-D-glucosaminyltransferase (Q99NB2; physiological direction left-to-right; by similarity)
- Sus scrofa (Pig): B3GNT5, Lactosylceramide 1,3-N-acetyl-beta-D-glucosaminyltransferase (Q864U8; physiological direction left-to-right; by similarity)
- Xenopus laevis (African clawed frog): b3gnt5-a, Lactosylceramide 1,3-N-acetyl-beta-D-glucosaminyltransferase A (Q5HZL5; physiological direction left-to-right; by similarity); b3gnt5-b, Lactosylceramide 1,3-N-acetyl-beta-D-glucosaminyltransferase B (Q6DE15; physiological direction left-to-right; by similarity)
- Xenopus tropicalis (Western clawed frog) (Silurana tropicalis): b3gnt5, Lactosylceramide 1,3-N-acetyl-beta-D-glucosaminyltransferase (Q6P3P5; physiological direction left-to-right; by similarity)

Literature: PMID:11384981
